SynGO synapse annotation of Chrne
GO-CAM causal activity model. Organism: Mus musculus.
Rationale: Fig.1 " Autoradiograph of a portion of an endplate labeled with 3H-alpha-bungarotoxin. Typically, the grains are distributed over the postjunctional folds" In muscle, alpha-bungarotoxin is a marker of the muscle type nAChR that consists of the α1β1εδ subunits in adult tissue and of the α1β1γδ subunits during fetal development (see attached review in the Additional literature section). 3H-alpha-bungarotoxin is regarded as a marker of all muscle type nAChR subunits. This paper studies adult mice and can be used to annotate all adult nAChR subunits.. Experimental description: "The Ultrastructural Localization and Quantitation of Cholinergic Receptors at the Mouse Motor Endplate "

Annotated activities:
1. activity of Chrne [electron microscopy, immunodetection assay: PMID 4781450]
   occurs in: postsynaptic specialization membrane (part of neuromuscular junction) [PMID 4781450]

Gene products: Chrne